L-arginine biosynthesis in Salmonella paratyphi C (strain RKS4594)

Class: Amino-acid biosynthesis

Regulator: Arginine repressor, gene argR (SPC_3430), UniProt C0PZQ5
  Location: Cytoplasm
  Function: Regulates arginine biosynthesis genes.

Sub-pathway: L-arginine from L-ornithine and carbamoyl phosphate
Step 3 of 3: Argininosuccinate lyase, gene argH (SPC_4232), UniProt C0Q476, EC 4.3.2.1
  2-(N(omega)-L-arginino)succinate = fumarate + L-arginine [RHEA:24020]
  Location: Cytoplasm
  Evidence for the pathway: by sequence model

Sub-pathway: N(2)-acetyl-L-ornithine from L-glutamate
Step 2 of 4: Acetylglutamate kinase, gene argB (SPC_4231), UniProt C0Q475, EC 2.7.2.8
  N-acetyl-L-glutamate + ATP = N-acetyl-L-glutamyl 5-phosphate + ADP [RHEA:14629]
  Location: Cytoplasm
  Evidence for the pathway: by sequence model
